EC 4.1.1.32, phosphoenolpyruvate carboxykinase (GTP) (SABIO-RK enzyme)
Other names: PEP carboxylase; GTP:oxaloacetate carboxy-lyase (adding GTP; phosphoenolpyruvate-forming); phosphoenolpyruvate carboxylase; phosphopyruvate carboxylase; phosphopyruvate (guanosine triphosphate) carboxykinase; phosphoenolpyruvic carboxykinase (GTP); phosphopyruvate carboxylase (GTP); phosphoenolpyruvic carboxylase (GTP); phosphoenolpyruvic carboxykinase; phosphoenolpyruvate carboxykinase; GTP:oxaloacetate carboxy-lyase (transphosphorylating)
Class: Lyases > Carbon-carbon lyases > carboxy-lyases

Reactions measured:
- GTP + Oxaloacetate <-> Phosphoenolpyruvate + CO2 + GDP
- Oxaloacetate <-> Pyruvate + CO2
- ITP + Oxaloacetate <-> Phosphoenolpyruvate + CO2 + IDP
- CO2 + IDP + (Z)-3-Fluoro-phosphoenolpyruvate <-> ITP + 3-Fluorooxaloacetate
- Phosphoenolpyruvate + CO2 + XDP <-> XTP + Oxaloacetate
- Phosphoenolpyruvate + CO2 + dGDP <-> dGTP + Oxaloacetate
- CO2 + IDP + 3-Fluoro-phosphoenolpyruvate <-> ITP + 3-Fluorooxaloacetate